Tirzepatide’s hypothesized mechanism of action
Biased agonism in psychopharmacology: an opportunity to improve efficacy and safety of treatments. Gia Han Le, et al. CNS Spectr. 2025;30(1). PMC13064781, F2

Tirzepatide’s hypothesized mechanism of action. Once bound to the GIP/GLP-1 receptor, tirzepatide selectively activates the G-protein intracellular pathway, specifically the Gɑs-protein-mediated signaling pathway. This ligand–receptor interaction results in receptor conformational change and activation. Subsequently, the activated receptor exchanges the guanosine diphosphate (GDP) on the ɑs-subunit to guanosine triphosphate (GTP), which activates the G-protein, leading to the dissociation of the ɑ-subunit. The activated ɑs-subunit binds to and stimulates the activation of its effector protein adenylyl cyclase (AC). Activated AC catalyzes the conversion of adenosine triphosphate (ATP) to cyclic adenosine monophosphate (cAMP). cAMP will then bind to and activate protein kinase A (PKA), which (1) activates glucose metabolism to increase the release of insulin and (2) initiates insulin gene transcription for insulin synthesis.136 Created in BioRender. Le, G. (2025). https://BioRender.com/ce23rn8

Automatic matches of the figure's words to Homo sapiens gene names (unchecked): GCG, GLP1R, ZGLP1, GIP, GNAI2, C1QTNF1, GZMK, GRK1, GRK4, GRK5, GRK6, GRK7, GRK2, GRK3, ATP8A2
